Pathway figure: Joint pathway analysis of DEGs and DEMs in non-bagging vs
Paper: Integrated Metabolomic and Transcriptomic Analysis Reveals the Roles of Cutin, Suberin, and Flavonoid Metabolism in Apple Peel Deterioration Under Non-Bagging Cultivation. Guiping Wang, et al. Plants (Basel). 2025 Nov;14(21). PMC12608986, F10

Caption: Joint pathway analysis of DEGs and DEMs in non-bagging vs. bagging Fuji apple peels: (a) Flavonoid biosynthesis pathway, (b) Flavone and flavonol biosynthesis pathway. The gene expression levels of differentially expressed genes (DEGs) are represented by rectangles, and adjacent heatmaps (red to green scales) show the expression values of the samples. Differentially expressed metabolites (DEMs) are represented by solid circles, with yellow indicating upregulation and blue indicating downregulation. The color scale represents the level of expression (log2 (FoldChange)). The key enzyme steps have now been fully labeled (e.g., 1.141482: CYP75B2 (flavonoid 3′-hydroxylase)), directly linking DEGs to metabolic pathways
